Pathway: L-tryptophan biosynthesis
Organism: Staphylococcus aureus (strain JH1)

Class: Amino-acid biosynthesis

Sub-pathway: L-tryptophan from chorismate
Step 2 of 5: Anthranilate phosphoribosyltransferase, gene trpD (SaurJH1_1459), UniProt A6U1J1, EC 2.4.2.18
  N-(5-phospho-beta-D-ribosyl)anthranilate + diphosphate = 5-phospho-alpha-D-ribose 1-diphosphate + anthranilate [RHEA:11768]
  Cofactors: Mg(2+)
  Function: Catalyzes the transfer of the phosphoribosyl group of 5-phosphorylribose-1-pyrophosphate (PRPP) to anthranilate to yield N-(5'-phosphoribosyl)-anthranilate (PRA).
  Evidence for the pathway: by sequence model
Step 4 of 5: Indole-3-glycerol phosphate synthase, gene trpC (SaurJH1_1460), UniProt A6U1J2, EC 4.1.1.48
  1-(2-carboxyphenylamino)-1-deoxy-D-ribulose 5-phosphate + H(+) = (1S,2R)-1-C-(indol-3-yl)glycerol 3-phosphate + CO2 + H2O [RHEA:23476]
  Evidence for the pathway: by sequence model
Step 5 of 5: Tryptophan synthase alpha chain, gene trpA (SaurJH1_1463), UniProt A6U1J5, EC 4.2.1.20
  (1S,2R)-1-C-(indol-3-yl)glycerol 3-phosphate + L-serine = D-glyceraldehyde 3-phosphate + L-tryptophan + H2O [RHEA:10532]
  Evidence for the pathway: by sequence model
Step 5 of 5: Tryptophan synthase beta chain, gene trpB (SaurJH1_1462), UniProt A6U1J4, EC 4.2.1.20
  (1S,2R)-1-C-(indol-3-yl)glycerol 3-phosphate + L-serine = D-glyceraldehyde 3-phosphate + L-tryptophan + H2O [RHEA:10532]
  Cofactors: pyridoxal 5'-phosphate
  Evidence for the pathway: by sequence model
